Citalopram N-oxide
KEGG compound C16607

Properties:
- Formula: C20H21FN2O2
- Exact mass: 340.1587
- Mol weight: 340.39

Reactions:
- Citalopram <=> Citalopram N-oxide (R08344, EC 1.14.14.1)

Pathways:
- Drug metabolism - cytochrome P450 (map00982)

Cross-references:
- PubChem: 51090933
- NIKKAJI: J378.717F
